TRNA-queuosine biosynthesis in Aromatoleum aromaticum (strain DSM 19018 / LMG 30748 / EbN1) (Azoarcus sp. (strain EbN1))

Class: tRNA modification

Member: S-adenosylmethionine:tRNA ribosyltransferase-isomerase, gene queA (AZOSEA07670), UniProt Q5P721, EC 2.4.99.17
  7-aminomethyl-7-carbaguanosine(34) in tRNA + S-adenosyl-L-methionine = epoxyqueuosine(34) in tRNA + adenine + L-methionine + 2 H(+) [RHEA:32155]
  Location: Cytoplasm
  Function: Transfers and isomerizes the ribose moiety from AdoMet to the 7-aminomethyl group of 7-deazaguanine (preQ1-tRNA) to give epoxyqueuosine (oQ-tRNA).
  Evidence for the pathway: by sequence model
Member: NADPH-dependent 7-cyano-7-deazaguanine reductase, gene queF (AZOSEA09670), UniProt Q5P6G9, EC 1.7.1.13
  7-aminomethyl-7-carbaguanine + 2 NADP(+) = 7-cyano-7-carbaguanine + 2 NADPH + 3 H(+) [RHEA:13409]
  Location: Cytoplasm
  Evidence for the pathway: by sequence model
Member: Queuine tRNA-ribosyltransferase, gene tgt (AZOSEA07680), UniProt Q5P720, EC 2.4.2.29
  7-aminomethyl-7-carbaguanine + guanosine(34) in tRNA = 7-aminomethyl-7-carbaguanosine(34) in tRNA + guanine [RHEA:24104]
  Cofactors: Zn(2+)
  Evidence for the pathway: by sequence model
